MNXR169129: reaction in the MetaNetX namespace

Reaction: acetate (MNXM26) + diacetylglycerol (MNXM727047) = triacetin (MNXM87689) + H2O (WATER)
Not balanced or not checked.
Compounds:
- acetate (MNXM26; chebi:30089), C2H3O2, charge -1, SMILES CC(=O)[O-]
- diacetylglycerol (MNXM727047; chebi:88156), C5H8O4*2, charge 0, SMILES [*]OCC(COC(C)=O)O[*]
- triacetin (MNXM87689; chebi:9661), C9H14O6, charge 0, SMILES CC(=O)OCC(COC(C)=O)OC(C)=O
- H2O (WATER; mnx:WATER), H2O, charge 0, SMILES [H]O[H]

The same reaction in each source database:
- Rhea 48028: triacetin + H2O = diacetylglycerol + acetate + H(+)
